Organism: Lactobacillus brevis ATCC 367
Source: RegPrecise 3
Regulator type: RNA regulatory element
Size: 3 genes in 3 operons
Method: comparative genomics reconstruction; positions are relative to the first gene's start codon

Regulated operons:
Operon oppA
  Element: TTAAAAAGTGATGAT... at -367 (score 84.7)
  oppA (LVIS_0011): Oligopeptide ABC transporter, periplasmic oligopeptide-binding protein OppA (TC 3.A.1.5.1)
Operon brnQ
  Element: TTATAAAACGTTGAA... at -289 (score 81.7)
  brnQ (LVIS_2122): Branched-chain amino acid transport system carrier protein
Operon ileS
  Element: AATAATGGCATGAAG... at -356 (score 75.9)
  ileS (LVIS_1441): Isoleucyl-tRNA synthetase (EC 6.1.1.5)

Regulon: T-box(Ile) regulon
Biological process: Amino acid metabolism
Effector: Ile-tRNA
Regulator family: RF00230
Regulog: T-box(Ile) - Lactobacillaceae
